# MVB12B-PDCD6-PDCD6IP-TSG101-VPS28-VPS37A complex

Organism: Homo sapiens
Source: CORUM
Cell line: HEK293T cells
Purification: pull down; affinity technology
Reference: PMID 23924735

Subunits (6):
- MVB12B (multivesicular body subunit 12B): Multivesicular body subunit 12B
- PDCD6 (programmed cell death 6): Programmed cell death protein 6
- PDCD6IP (programmed cell death 6 interacting protein): Programmed cell death 6-interacting protein
- TSG101 (tumor susceptibility 101): Tumor susceptibility gene 101 protein
- VPS28 (VPS28 subunit of ESCRT-I): Vacuolar protein sorting-associated protein 28 homolog
- VPS37A (VPS37A subunit of ESCRT-I): Vacuolar protein sorting-associated protein 37A

Synonyms: ALIX-ALG-2-ESCRT-I(VPS37A) complex
Functions: protein transport
